acyl phosphatidylinositol mannoside di-mannose (tuberculosis) (cpd15916) in ModelSEED biochemistry

formula C72H134O24P, charge -1, mass 1413.0

BiGG Ac1PIM2

Formed in:
- Palmitoyl-CoA + phosphatidylinositol mannoside di-mannose (tuberculosis) <=> CoA + acyl phosphatidylinositol mannoside di-mannose (tuberculosis) (rxn10732)
- GDP-mannose + acyl phosphatidylinositol mannoside (tuberculosis) <=> GDP + H+ + acyl phosphatidylinositol mannoside di-mannose (tuberculosis) (rxn10757)
Consumed in:
- acyl phosphatidylinositol mannoside di-mannose (tuberculosis) + (E,E,E,E,E,E,E,Z,Z) decaprenyl mannose phosphate <=> acyl phosphatidylinositol mannoside tri-mannose (tuberculosis) + (E,E,E,E,E,E,E,Z,Z) decaprenyl phosphate (rxn10677)
- Palmitoyl-CoA + acyl phosphatidylinositol mannoside di-mannose (tuberculosis) <=> CoA + di-acyl phosphatidylinositol mannoside di-mannose (tuberculosis) (rxn10763)